One subsystem of OptFlux repository model iCyj826, a genome-scale metabolic model of an organism that the file does not name: 1 reaction and 5 genes.
The model file names no subsystems; reactions are grouped by the subsystem or pathway that their identifiers have in BiGG, VMH, KEGG or MetaCyc, so a group may be only a fragment of its pathway.

1. hydrogen:NADP+ oxidoreductase, EC 1.12.1.3
   NADP + H2 → H+ + NADPH  (cytosol)
   Genes: (Cyan7822_3467 and Cyan7822_3465) and Cyan7822_3468 and Cyan7822_3472 and Cyan7822_3471

Subsystem: hydrogen oxidation III (anaerobic, NADP)